IL-6 signaling and therapeutic targets in CCA
Cholangiocarcinoma: Advances in Pathogenesis, Diagnosis, and Treatment. Boris Blechacz, et al. Hepatology. ;48(1):308-321. PMC2547491, F1

IL-6 signaling and therapeutic targets in CCA. A schematic overview of IL-6 signaling and its downstream effectors as well as examples of potential therapeutic interventions is depicted. IL-6 binds to its receptor, which consists of the common receptor unit gp130 and the IL-6–specific subunit gp80. Activation of this receptor complex results in downstream activation of the JAK/STAT, PI3K/Akt, and MAPK signaling pathways. Activation of the JAK/STAT pathway results in nuclear translocation of phosphorylated STAT3 and transcriptional up-regulation of target genes, including the antiapoptotic Mcl-1. In addition, IL-6 increases EGFR expression by decreasing its promoter methylation. Activation of phosphoinositide 3-kinase (PI3K) results in phosphorylation and activation of Akt kinase, which in turn inhibits proapoptotic factors and facilitates cell growth. Activation of p38 MAPK decreases negative cell cycle regulators and is critical for CCA proliferation. Inhibitors of IL-6 receptor, Akt, MAPK, or JAK signaling, as well as bcl-2 protein inhibitors, have the potential of inhibiting these pathways.
